Pregnane esters

SwissLipids class SLM:000501272.
Parent class: Pregnane derivatives
ChEBI: CHEBI:131653
Lipid structures in the class: 6